Relations of Homo sapiens RPSAP56 in Comparative Toxicogenomics Database, through Pathway Commons

RPSAP56 is affected by Zinc deficiency [PMID 22171008]; chloropicrin [PMID 28476498].